MNXR121289: nucleoside phosphotransferase

Reaction: a nucleoside 3'-monophosphate (MNXM147996) + a 2'-deoxyribonucleoside (MNXM734511) = a 2'-deoxyribonucleoside 5'-phosphate (MNXM6057) + a nucleoside (MNXM730839)
Not balanced or not checked.
Compounds:
- a nucleoside 3'-monophosphate (MNXM147996; metacycM:3-Prime-Nucleoside-Monophosphates), C5H7O6P*2, charge -2, SMILES [*][C@@H]1[C@H](OP(=O)([O-])[O-])[C@@H](CO)O[C@H]1[*]
- a 2'-deoxyribonucleoside (MNXM734511; chebi:18274), C5H9O3*, charge 0, SMILES [*][C@H]1C[C@H](O)[C@@H](CO)O1
- a 2'-deoxyribonucleoside 5'-phosphate (MNXM6057; chebi:65317), C5H8O6P*, charge -2, SMILES [*][C@H]1C[C@H](O)[C@@H](COP(=O)([O-])[O-])O1
- a nucleoside (MNXM730839; metacycM:Nucleosides), C5H8O3*2, charge 0, SMILES [*][C@@H]1[C@H](O)[C@@H](CO)O[C@H]1[*]
EC numbers: 2.7.1.77 (nucleoside phosphotransferase)

The same reaction in each source database:
- MetaCyc RXN-17945: a nucleoside 3'-monophosphate + a 2'-deoxyribonucleoside => a nucleoside + a 2'-deoxyribonucleoside 5'-monophosphate
